MNXR182272: RXN-7763.c.metaexp.DUDP_DUTP

Reaction: phytyl phosphate + dUTP = dUDP + phytyl diphosphate
Mass and charge balanced.
Compounds:
- phytyl phosphate (MNXM12689; chebi:75483), C20H39O4P, charge -2, SMILES C/C(=C\COP(=O)([O-])[O-])CCC[C@H](C)CCC[C@H](C)CCCC(C)C
- dUTP (MNXM452; chebi:61555), C9H11N2O14P3, charge -4, SMILES O=C1C=CN([C@H]2C[C@H](O)[C@@H](COP(=O)([O-])OP(=O)([O-])OP(=O)([O-])[O-])O2)C(=O)N1
- dUDP (MNXM572; chebi:60471), C9H11N2O11P2, charge -3, SMILES O=C1C=CN([C@H]2C[C@H](O)[C@@H](COP(=O)([O-])OP(=O)([O-])[O-])O2)C(=O)N1
- phytyl diphosphate (MNXM741281; chebi:75434), C20H39O7P2, charge -3, SMILES C/C(=C\COP(=O)([O-])OP(=O)([O-])[O-])CCC[C@H](C)CCC[C@H](C)CCCC(C)C
EC numbers: 2.7.4.-

The same reaction in each source database:
- ModelSEED rxn37298 (RXN-7763.c.metaexp.DUDP_DUTP): H+ + dUTP + phytolmonophosphate = dUDP + Phytyl diphosphate
- ModelSEED rxn37308 (RXN-7763.d.metaexp.DUDP_DUTP): H+ + dUTP + phytolmonophosphate = dUDP + Phytyl diphosphate
- ModelSEED rxn37318 (RXN-7763.e.metaexp.DUDP_DUTP): H+ + dUTP + phytolmonophosphate = dUDP + Phytyl diphosphate
